A KEGG ortholog group

[Reactions catalysed]
  Protein asparagine + G00008 <=> Dolichyl diphosphate + G00009 (R05976)

[Pathways]
  N-Glycan biosynthesis (map00510)
  Various types of N-glycan biosynthesis (map00513)
  Metabolic pathways (map01100)
  Protein processing in endoplasmic reticulum (map04141)

[Modules]
  N-glycosylation by oligosaccharyltransferase (M00072)

[Functional classification]
  Glycosyltransferase reactions [br08203.html] > N-Acetylglucosaminyltransferase reactions

The ortholog described above: dolichyl-diphosphooligosaccharide---protein glycosyltransferase subunit DAD1/OST2
KEGG ortholog K12668
Symbol: DAD1, OST2

[Genes in model organisms]
  Homo sapiens (human): DAD1
  Mus musculus (house mouse): Dad1
  Drosophila melanogaster (fruit fly): Dad1
  Caenorhabditis elegans (nematode): dad-1
  Saccharomyces cerevisiae (budding yeast): OST2
  Arabidopsis thaliana (thale cress): ATDAD1, DAD2
  Rattus norvegicus (rat): Dad1
  Danio rerio (zebrafish): dad1
  Schizosaccharomyces pombe (fission yeast): ost2
  Oryza sativa japonica (Japanese rice): DAD-1

[Cross-references]
  GO: 0008250
  TC: 9.B.142.3

[References]
  Chavan M et al. Subunits of the translocon interact with components of the oligosaccharyl transferase complex. J Biol Chem 280:22917-24 (2005) doi:10.1074/jbc.M502858200
